EC 2.4.2.B2: UDP-D-xylose:alpha-D-xyloside alpha1->3-xylosyltransferase (BRENDA)
Reaction: UDP-D-xylose + Xylalpha(1-3)Glcbeta-Ser53-EGF-like domain of bovine factor IX(45-87) = UDP + Xyl-alpha(1-3)Xylalpha(1-3)Glcbeta-Ser53-EGF-like domain of bovine factor IX(45-87)
Class: Transferases > Glycosyltransferases > Pentosyltransferases
Synonyms: alpha-xyloside alpha-1,3-xylosyltransferase